Fe(III)-[cytochrome c] (cpd42687) in ModelSEED biochemistry

Formed in:
- O2 [inside] + 8 H+ [inside] + 4 Fe(II)-[cytochrome c] [inside] <=> 2 H2O [inside] + 4 H+ [outside] + 4 Fe(III)-[cytochrome c] [inside] (rxn48682)
- Fe+3 + Fe(II)-[cytochrome c] <=> Fe+2 + Fe(III)-[cytochrome c] (rxn48997)
- H2O2 + 2 H+ + 2 Fe(II)-[cytochrome c] <=> 2 H2O + 2 Fe(III)-[cytochrome c] (rxn49077)
- O2 + H+ + Nitroxyl + 2 Fe(II)-[cytochrome c] <=> H2O + Nitrite + 2 Fe(III)-[cytochrome c] (rxn52011)
- 3 H+ + digoxin + 2 Fe(II)-[cytochrome c] <=> dihydrodigoxin + 2 Fe(III)-[cytochrome c] (rxn55275)
- 3 H+ + digitoxin + 2 Fe(II)-[cytochrome c] <=> dihydrodigitoxin + 2 Fe(III)-[cytochrome c] (rxn55276)
- 3 H+ + digoxigenin + 2 Fe(II)-[cytochrome c] <=> dihydrodigoxigenin + 2 Fe(III)-[cytochrome c] (rxn55277)
- 3 H+ + ouabain + 2 Fe(II)-[cytochrome c] <=> dihydroouabain + 2 Fe(III)-[cytochrome c] (rxn55278)
- 3 H+ + ouabagenin + 2 Fe(II)-[cytochrome c] <=> dihydroouabagenin + 2 Fe(III)-[cytochrome c] (rxn55279)
Consumed in:
- a quinol [inside] + 2 Fe(III)-[cytochrome c] [outside] <=> 2 H+ [outside] + a_quinone [inside] + 2 Fe(II)-[cytochrome c] [outside] (rxn48685)
- 2 H2O + NH3 + 6 Fe(III)-[cytochrome c] <=> 8 H+ + Nitrite + 6 Fe(II)-[cytochrome c] (rxn48806)
- D-Lactate + 2 Fe(III)-[cytochrome c] <=> Pyruvate + 2 H+ + 2 Fe(II)-[cytochrome c] (rxn48839)
- H2O + Sulfite + 2 Fe(III)-[cytochrome c] <=> Sulfate + 2 H+ + 2 Fe(II)-[cytochrome c] (rxn48898)
- L-Galactono-1,4-lactone + 2 Fe(III)-[cytochrome c] <=> L-Ascorbate + 3 H+ + 2 Fe(II)-[cytochrome c] (rxn48929)
- H2O + NO + Fe(III)-[cytochrome c] <=> 2 H+ + Nitrite + Fe(II)-[cytochrome c] (rxn48968)
- L-Ascorbate + 2 Fe(III)-[cytochrome c] <=> 2 H+ + L-dehydroascorbate + 2 Fe(II)-[cytochrome c] (rxn49016)
- H2O + Glycine + 2 Fe(III)-[cytochrome c] <=> NH3 + Glyoxalate + 2 H+ + 2 Fe(II)-[cytochrome c] (rxn49106)
- 3 H2O + S-disulfanyl-L-cysteinyl-[SoxY protein] + 6 Fe(III)-[cytochrome c] <=> 7 H+ + 6 Fe(II)-[cytochrome c] + S-sulfosulfanyl-L-cysteinyl-[SoxY protein] (rxn49112)
- D-Mannitol + 2 Fe(III)-[cytochrome c] <=> 2 H+ + D-Fructose + 2 Fe(II)-[cytochrome c] (rxn49153)
- L-Lactate + 2 Fe(III)-[cytochrome c] <=> Pyruvate + 2 H+ + 2 Fe(II)-[cytochrome c] (rxn49316)
- 2 Fe(III)-[cytochrome c] + a polyvinyl alcohol <=> 2 H+ + 2 Fe(II)-[cytochrome c] + an oxidized polyvinyl alcohol (rxn49331)
- 2 H2S2O3 + 2 Fe(III)-[cytochrome c] <=> 2 H+ + Tetrathionate + 2 Fe(II)-[cytochrome c] (rxn49357)
- Hydrazine + 4 Fe(III)-[cytochrome c] <=> 4 H+ + N2 + 4 Fe(II)-[cytochrome c] (rxn49532)
- H2O + (CH3)3N + 2 Fe(III)-[cytochrome c] <=> 3 H+ + (CH3)3NO + 2 Fe(II)-[cytochrome c] (rxn49608)
- H2O + Nitrous oxide + 2 Fe(III)-[cytochrome c] <=> 2 H+ + 2 NO + 2 Fe(II)-[cytochrome c] (rxn49933)
- H2S + 2 Fe(III)-[cytochrome c] <=> H+ + S + 2 Fe(II)-[cytochrome c] (rxn49935)
- L-Galactono-1,4-lactone + 4 Fe(III)-[cytochrome c] <=> 5 H+ + L-dehydroascorbate + 4 Fe(II)-[cytochrome c] (rxn50069)
- H2O + lupanine + 2 Fe(III)-[cytochrome c] <=> 2 H+ + 17-hydroxylupanine + 2 Fe(II)-[cytochrome c] (rxn50086)
- H2O + N2 + 2 Fe(III)-[cytochrome c] <=> 2 H+ + Nitrous oxide + 2 Fe(II)-[cytochrome c] (rxn51656)
- n-Butanol + 2 Fe(III)-[cytochrome c] <=> 2 H+ + Butanal + 2 Fe(II)-[cytochrome c] (rxn51731)
- H2O + Hydroxylamine + 4 Fe(III)-[cytochrome c] <=> 5 H+ + Nitrite + 4 Fe(II)-[cytochrome c] (rxn52008)
- Hydroxylamine + 3 Fe(III)-[cytochrome c] <=> 3 H+ + NO + 3 Fe(II)-[cytochrome c] (rxn52009)
- Hydroxylamine + 2 Fe(III)-[cytochrome c] <=> 2 H+ + Nitroxyl + 2 Fe(II)-[cytochrome c] (rxn52010)
- L-Gulonolactone + 2 Fe(III)-[cytochrome c] <=> L-Ascorbate + 3 H+ + 2 Fe(II)-[cytochrome c] (rxn52429)
- H2O + Hydrazine + 3 Fe(III)-[cytochrome c] <=> NH3 + 2 H+ + NO + 3 Fe(II)-[cytochrome c] (rxn52840)
- 1-Alcohol + 2 Fe(III)-[cytochrome c] <=> 2 H+ + an_aldehyde + 2 Fe(II)-[cytochrome c] (rxn53062)
- H2S2O3 + 2 Fe(III)-[cytochrome c] + S-sulfanyl-L-cysteinyl-[SoxY protein] <=> 2 H+ + 2 Fe(II)-[cytochrome c] + S-(2-sulfodisulfanyl)-L-cysteinyl-[SoxY protein] (rxn53102)
- 2-Chloroethanol + 2 Fe(III)-[cytochrome c] <=> 2 H+ + 2-Chloroethanal + 2 Fe(II)-[cytochrome c] (rxn53995)
- H2S2O3 + 2 Fe(III)-[cytochrome c] + L-cysteinyl-[SoxY protein] <=> 2 H+ + 2 Fe(II)-[cytochrome c] + S-sulfosulfanyl-L-cysteinyl-[SoxY protein] (rxn54144)
- H2O + Arsenite + 2 Fe(III)-[cytochrome c] <=> 3 H+ + Arsenate + 2 Fe(II)-[cytochrome c] (rxn54668)
- 2-Propanol + 2 Fe(III)-[cytochrome c] <=> 2 H+ + Acetone + 2 Fe(II)-[cytochrome c] (rxn55212)
- Ethanol + 2 Fe(III)-[cytochrome c] <=> 2 H+ + Acetaldehyde + 2 Fe(II)-[cytochrome c] (rxn55213)
- Optal + 2 Fe(III)-[cytochrome c] <=> 2 H+ + Propanal + 2 Fe(II)-[cytochrome c] (rxn55214)
- H2O + isothiocyanate + 2 Fe(III)-[cytochrome c] <=> 2 H+ + S + Cyanate + 2 Fe(II)-[cytochrome c] (rxn55553)
- NADPH + 2 Fe(III)-[cytochrome c] <=> NADP + H+ + 2 Fe(II)-[cytochrome c] (rxn56368)